montelukast
Mus musculus, Comparative Toxicogenomics Database, MeSH C093875

Montelukast results in increased expression of mRNA:
- Bglap, Col10a1, Col2a1, Runx2 (PMID 19544365)

Montelukast affects the expression of protein modified form:
- Mapk1, Mapk3 (PMID 18059327)

Montelukast affects the expression of protein:
- Ptgs2, Tnf (PMID 18059327)

Montelukast results in decreased expression of mRNA:
- Cysltr1 (PMID 19544365)

Interactions in context:
- montelukast inhibits the reaction [[Ovalbumin co-treated with aluminum sulfate] results in increased expression of ATF4 mRNA] (PMID 27660012)
- montelukast inhibits the reaction [Streptozocin results in increased expression of BAX protein] (PMID 27702591)
- montelukast inhibits the reaction [Streptozocin results in decreased expression of BCL2 protein] (PMID 27702591)
- montelukast inhibits the reaction [Streptozocin results in increased expression of CASP3 protein modified form] (PMID 27702591)
- montelukast inhibits the reaction [Streptozocin results in increased expression of CYSLTR1 mRNA] (PMID 27702591)
- montelukast inhibits the reaction [Streptozocin results in increased expression of CYSLTR1 protein] (PMID 27702591)
- montelukast inhibits the reaction [[Ovalbumin co-treated with aluminum sulfate] results in increased expression of DDIT3 mRNA] (PMID 27660012)
- montelukast inhibits the reaction [[Ovalbumin co-treated with aluminum sulfate] results in increased expression of DDIT3 protein] (PMID 27660012)
- montelukast inhibits the reaction [[Ovalbumin co-treated with aluminum sulfate] results in increased expression of EIF2AK3 mRNA] (PMID 27660012)
- montelukast inhibits the reaction [[Ovalbumin co-treated with aluminum sulfate] results in increased expression of ERN1 mRNA] (PMID 27660012)
- montelukast inhibits the reaction [[Ovalbumin co-treated with aluminum sulfate] results in increased expression of ERN1 protein] (PMID 27660012)
- montelukast inhibits the reaction [Leukotriene D4 results in increased activity of GPR17 protein] (PMID 18974869)
- montelukast promotes the reaction [[Ovalbumin co-treated with aluminum sulfate] results in increased expression of IFNG protein] (PMID 27660012)
- montelukast inhibits the reaction [Ovalbumin results in increased secretion of IL13 protein] (PMID 30696844)
- montelukast inhibits the reaction [Streptozocin results in increased expression of IL1B protein] (PMID 27702591)
- montelukast inhibits the reaction [Ovalbumin results in increased secretion of IL4 protein] (PMID 30696844)
- montelukast inhibits the reaction [Ovalbumin results in increased secretion of IL5 protein] (PMID 30696844)
- montelukast inhibits the reaction [[Ovalbumin co-treated with aluminum sulfate] results in increased expression of MAPK8 protein] (PMID 27660012)
- montelukast inhibits the reaction [[Ovalbumin co-treated with aluminum sulfate] results in increased expression of ORMDL3 mRNA] (PMID 27660012)
- montelukast inhibits the reaction [Streptozocin results in increased expression of and affects the localization of RELA protein] (PMID 27702591)
- montelukast inhibits the reaction [Streptozocin results in increased expression of TNF protein] (PMID 27702591)
- montelukast inhibits the reaction [[Ovalbumin co-treated with aluminum sulfate] results in increased expression of XBP1 mRNA] (PMID 27660012)
- montelukast inhibits the reaction [[Ovalbumin co-treated with aluminum sulfate] results in increased expression of XBP1 protein] (PMID 27660012)

Effects on cell and tissue processes:
- montelukast inhibits the reaction [Ovalbumin results in increased immunoglobulin production involved in immunoglobulin-mediated immune response], in Lung (PMID 30696844)
- montelukast inhibits the reaction [Ovalbumin results in increased positive regulation of eosinophil extravasation], in Lung (PMID 30696844)
- montelukast inhibits the reaction [Ovalbumin results in increased positive regulation of inflammatory response to antigenic stimulus], in Lung (PMID 30696844)
- montelukast inhibits the reaction [Ovalbumin results in increased positive regulation of lymphocyte chemotaxis], in Lung (PMID 30696844)
- montelukast inhibits the reaction [Ovalbumin results in increased positive regulation of macrophage chemotaxis], in Lung (PMID 30696844)
- montelukast inhibits the reaction [Ovalbumin results in increased positive regulation of mucus secretion], in Lung (PMID 30696844)
- montelukast inhibits the reaction [Streptozocin results in increased positive regulation of neuron apoptotic process], in Hippocampus (PMID 27702591)
